Ligand: LAIR2
Organism: Homo sapiens
Protein name: Leukocyte-associated immunoglobulin-like receptor 2

Receptors in cell-cell communication lists:
1. FGFR4 (Fibroblast growth factor receptor 4): listed by Cellinker (via LIANA), NicheNet v2